Pathway: CTP biosynthesis via de novo pathway
Organism: Herminiimonas arsenicoxydans

Class: Pyrimidine metabolism

Sub-pathway: UDP from UMP (UMPK route)
Step 1 of 1: Uridylate kinase, gene pyrH (HEAR1337), UniProt A4G4S3, EC 2.7.4.22
  UMP + ATP = UDP + ADP [RHEA:24400]
  Regulation: Inhibited by UTP.
  Location: Cytoplasm
  Evidence for the pathway: by sequence model

Sub-pathway: CTP from UDP
Step 2 of 2: CTP synthase, gene pyrG (HEAR2189), UniProt A4G738, EC 6.3.4.2
  UTP + L-glutamine + ATP + H2O = CTP + L-glutamate + ADP + phosphate + 2 H(+) [RHEA:26426]
  L-glutamine + H2O = L-glutamate + NH4(+) [RHEA:15889]
  UTP + NH4(+) + ATP = CTP + ADP + phosphate + 2 H(+) [RHEA:16597]
  Regulation: Allosterically activated by GTP, when glutamine is the substrate; GTP has no effect on the reaction when ammonia is the substrate. The allosteric effector GTP functions by stabilizing the protein conformation that binds the tetrahedral intermediate(s) formed during glutamine hydrolysis. Inhibited by the product CTP, via allosteric rather than competitive inhibition.
  Evidence for the pathway: by sequence model
